Pathway figure: Probable mechanistic synthesis pathway for the fabrication of phytomolecules-coated NiO nanoparticles using Abutilon indicum leaves extract.Notes: Adapted from Khan SA, Shahid S, Lee CS
Paper: Phytomolecules-Coated NiO Nanoparticles Synthesis Using Abutilon indicum Leaf Extract: Antioxidant, Antibacterial, and Anticancer Activities. Shakeel Ahmad Khan, et al. Int J Nanomedicine. 2021;16:1757-1773. PMC7936927, F2

Caption: The probable mechanistic synthesis pathway for the fabrication of phytomolecules-coated NiO nanoparticles using Abutilon indicum leaves extract.Notes: Adapted from Khan SA, Shahid S, Lee CS. Green synthesis of gold and silver nanoparticles using leaf extract of clerodendrum inerme; characterization, antimicrobial, and antioxidant activities. Biomolecules. 2020;10(6):835.
